Text mining of the figure suggests these Mus musculus genes: Vhl, Myc, Ldha

Caption: A model of HPV and EBV synergy in potentially inducing the Warburg Effect. Molecular models of HPV and EBV synergistically induce aerobic glycolysis (Warburg effect) in host cells via multiple signaling pathways. (A) GLUT upregulation: HPV E6 directly activates GLUT1. E7 upregulates GLUT1/4 via both p53-dependent and -independent pathways. EBV LMP1 induces GLUT1 expression by activating the mTORC1-NF-κB axis. (B) HK-II activation: HPV E6/E7 elevates the c-Myc level. EBV LMP1 stabilizes c-Myc protein via the PI3K/Akt-GSK3β-FBW7 pathway, jointly promoting HK-II expression and glycolytic activation. (C) Stabilization of hypoxia-inducible factor HIF-1α: HPV E6/E7 blocks HIF-1α binding to the VHL protein. EBV inactivates PHD1/2 via EBNA5/EBNA3, respectively, inhibiting HIF-1α ubiquitination and degradation, thereby leading to its accumulation. The synergistic effects of these mechanisms induce lactate accumulation, creating an acidic tumor microenvironment that promotes tumor cell invasion, angiogenesis, and suppression of T-cell function. Created using BioRender.com
Paper: Laryngeal squamous cell carcinoma: a functional “two-hit” model of papillomavirus–Epstein–Barr virus synergistic carcinogenesis. Fang Wang, et al. Front Cell Infect Microbiol. 2026 Feb 20;16(NA). PMC12963059, F2
Pathway figure: HPV and EBV synergy in potentially inducing the Warburg Effect
